MNXR117110: glycerol-2-phosphate cytidylyltransfrase

Reaction: CTP (MNXM1103718) + H(+) (MNXM1) + glycerol 2-phosphate (MNXM2527) = diphosphate (MNXM11) + CDP-2-glycerol (MNXM16611)
Mass and charge balanced.
EC numbers: 2.7.7; 2.7.7.-

The same reaction in each source database:
- MetaCyc RXN-11711: glycerol 2-phosphate + CTP + H+ => CDP-2-glycerol + diphosphate
- ModelSEED rxn22069 (glycerol-2-phosphate cytidylyltransfrase; RXN-11711.c): CTP + Glycerol 2-phosphate = PPi + CDP-2-glycerol
